vanillin and vanillate degradation II

2 reactions in ModelSEED biochemistry, ordered through shared intermediates.

1. vanillin:NAD oxidoreductase (rxn03969): H2O + NAD + Vanillin => NADH + 2 H+ + Vanillate. EC 1.2.1.67; dG'0 -8.5 +/- 0.4 kcal/mol (eQuilibrator)
2. vanillate:oxygen oxidoreductase (demethylating) (rxn03586): NADH + O2 + H+ + Vanillate => H2O + NAD + Formaldehyde + Protocatechuate. EC 1.14.13.82

Classes: Vanillin Degradation; Aromatic Compound Degradation; Degradation/Utilization/Assimilation